Organism: Escherichia coli K-12 MG1655
General function: lipopolysaccharide biosynthetic process
Specific function: Involved in lipopolysaccharide biosynthesis.

## Gene Ontology
Function: lipopolysaccharide biosynthetic process

Protein: Protein HtrL (htrL, b3618, UniProt P25666)